INA (internexin neuronal intermediate filament protein, alpha)
Signalling relations curated in SPIKE. Organism: Homo sapiens.

Upstream: ATM regulates (effect not stated) INA by phosphorylation. Shelly [Matsuoka 2007, PMID 17525332]
Interacts with: STAU1 [PMID 15121898]